Organism: Bacillus subtilis (strain 168)

Sub-pathway: sn-glycerol 3-phosphate from glycerol
Step 1 of 1: Glycerol kinase, gene glpK (BSU09290), UniProt P18157, EC 2.7.1.30
  glycerol + ATP = sn-glycerol 3-phosphate + ADP + H(+) [RHEA:21644]
  Regulation: Activated by phosphorylation and inhibited by fructose 1,6-bisphosphate (FBP).
  Function: Key enzyme in the regulation of glycerol uptake and metabolism. Catalyzes the phosphorylation of glycerol to yield sn-glycerol 3-phosphate.
  Evidence for the pathway: by sequence model

Sub-pathway: glycerone phosphate from sn-glycerol 3-phosphate (aerobic route)
Step 1 of 1: Aerobic glycerol-3-phosphate dehydrogenase, gene glpD (BSU09300), UniProt P18158, EC 1.1.5.3
  a quinone + sn-glycerol 3-phosphate = dihydroxyacetone phosphate + a quinol [RHEA:18977]
  Cofactors: FAD
  Location: Cytoplasm

Pathway: glycerol degradation via glycerol kinase pathway (polyol metabolism) in Bacillus subtilis (strain 168).
